Slc39a14 (MGI:MGI:2384851)
GO-CAM causal activity model. Organism: Mus musculus.

Annotated activities:
- Slc39a14 has ferrous iron transmembrane transporter activity [direct assay: PMID 16950869]
- Slc39a14 acts causally upstream of or within zinc ion transport [direct assay: PMID 16950869]
- Slc39a14 acts causally upstream of or within iron ion transport [direct assay: PMID 16950869]
- Slc39a14 has zinc ion transmembrane transporter activity [direct assay: PMID 16950869]
Other statements:
- Slc39a14 (located in plasma membrane) [direct assay: PMID 16950869]